EC 2.3.1.325: 17,18-epoxy-17-hydroxycur-19-ene N-malonyltransferase

Reaction catalysed:
- 17,18-epoxy-17-hydroxycur-19-ene + malonyl-CoA = prestrychnine + CoA
Comments:
- The enzyme, characterized from the tree Strychnos nux-vomica, catalyzes the last step in the biosynthesis of strychnine.
- The product, prestrychnine, undergoes a slow spontaneous decarboxylation and cyclization, forming strychnine.
Class: Transferases (EC 2.-.-.-) > Acyltransferases (EC 2.3.-.-) > Transferring groups other than amino-acyl groups (EC 2.3.1.-)
Rhea reactions: 17,18-epoxy-17-hydroxycur-19-ene + malonyl-CoA = prestrychnine + CoA (RHEA:80919)
Pathways recorded on its proteins:
- Alkaloid biosynthesis (1)

Swiss-Prot proteins (1 in 1 organisms):
- Strychnos nux-vomica (Poison nut) (Strychnine tree): AT (P0DO84)
